Padi3 (MGI:MGI:1338891)
GO-CAM causal activity model. Organism: Mus musculus.

Annotated activities:
- Padi3 has protein-arginine deiminase activity [author statement supported by traceable reference: PMID 10092850]